Organism: Rattus norvegicus
Source: PhosphoSitePlus regulatory sites

Modified sites with a known effect (1):
- S293 phosphorylation: TYRYHGHsMSDPGVS | domain E1_dh | function: acetylation; enzymatic activity, altered | note: regulates acetylation of brain proteins | PMID 34360775

Protein: Pdha1 (pyruvate dehydrogenase E1 subunit alpha 1)
Protein type: Amino Acid Metabolism - valine, leucine and isoleucine biosynthesis; Carbohydrate Metabolism - butanoate; Carbohydrate Metabolism - citrate (TCA) cycle; Carbohydrate Metabolism - glycolysis and gluconeogenesis; Carbohydrate Metabolism - pyruvate; EC 1.2.4.1; Mitochondrial; Oxidoreductase
UniProt: P26284
